VAMP4 (Homo sapiens): relations recorded in Comparative Toxicogenomics Database
This database curates links between chemicals and genes. Its gene-to-gene pairs are inferred by rule, often only because both genes are linked to the same chemical, so the cited papers may not show a direct effect.

VAMP4 has its expression controlled by INS [PMID 28628672]; TNF [PMID 30547786].
VAMP4 has its state changed by AQP7 [PMID 11972053, 32406909]; AQP9 [PMID 11972053, 19341753, 32406909]; AS3MT [PMID 28537708, 32406909]; CTSL [PMID 23968587, 32406909]; GSTO1 [PMID 16930657, 32406909]; PNP [PMID 12928150, 19248796, 32406909]; SLCO1B1 [PMID 16479312, 32406909].
VAMP4 is affected by 2,2',4,4'-Tetrabromodiphenyl ether [PMID 19095052]; 3-isobutyl-1-methyl-7H-xanthine [PMID 28628672]; Arsenic Trioxide [PMID 20458559]; CGP 52608 [PMID 28238834]; Delta(9)-tetrahydrocannabinol [PMID 16597638]; FR900359 [PMID 37730182]; Lactic Acid [PMID 30851411]; N(alpha)-methyl-L-tryptophan [PMID 31054353]; Zinc deficiency [PMID 22171008]; arsenite(3-) [PMID 32406909]; bisphenol A [PMID 28628672]; bisphenol F [PMID 28628672]; butanal [PMID 26079696]; cadmium atom [PMID 35301059]; cisplatin [PMID 27392435]; cobalt dichloride [PMID 19376846]; copper(II) sulfate [PMID 19549813]; cyclosporin A [PMID 20106945, 25562108, 27989131]; deoxynivalenol [PMID 23792671]; dexamethasone [PMID 28628672]; dicrotophos [PMID 28302478]; disodium selenite [PMID 18175754]; ethyl methanesulfonate [PMID 23649840]; formaldehyde [PMID 23649840]; hexadecanoic acid [PMID 30547786].
VAMP4 is affected by indometacin [PMID 28628672]; methyl methanesulfonate [PMID 23649840]; methylmercury chloride [PMID 28001369]; niclosamide [PMID 36318118]; oleic acid [PMID 30547786]; pentanal [PMID 26079696]; phenobarbital [PMID 19159669]; sodium arsenite [PMID 28595984, 34032870]; tunicamycin [PMID 22378314]; valproic acid [PMID 17963808, 23179753, 25979313, 29154799].
VAMP4 is in a complex with G3BP1; RORA.